# 4-Ketoifosfamide
KEGG compound C16554

## Properties
* Formula: C7H13Cl2N2O3P
* Exact mass: 274.0041
* Mol weight: 275.07

## Reactions
* 4-Hydroxyifosfamide <=> 4-Ketoifosfamide (R08291)

## Pathways
* Drug metabolism - cytochrome P450 (map00982)

## Cross-references
* CAS: 42436-20-4
* PubChem: 51090883
* NIKKAJI: J426.681A
